Relations of Homo sapiens ZNF700 in Comparative Toxicogenomics Database, through Pathway Commons

ZNF700 is affected by 17beta-estradiol [PMID 22574217]; Aflatoxin B2 alpha [PMID 30157460]; Lactic Acid [PMID 30851411]; aflatoxin B1 [PMID 30157460]; aristolochic acid A [PMID 33212167]; benzene [PMID 19162166]; benzo[a]pyrene [PMID 27901495]; cisplatin [PMID 27594783]; formaldehyde [PMID 20655997]; hydrogen peroxide [PMID 18951874]; leflunomide [PMID 28988120]; quercetin [PMID 21632981]; temozolomide [PMID 31758290]; theophylline [PMID 18951874]; trichostatin A [PMID 28542535]; valproic acid [PMID 23179753, 28001369].